CD14 (CD14 molecule)
Signalling relations curated in SPIKE. Organism: Homo sapiens.

- Member of: CD14 [extracellular region] (family)
- Upstream: CEBPA activates (+) CD14 by transcription regulation [Rosmarin 2005, PMID 15676205]
- Upstream: LBP activates (+) CD14. Extracted automatically from Kegg XML filespath:hsa04620
- Downstream: CD14 activates (+) TLR4. Extracted automatically from Kegg XML filespath:hsa04620
- Interacts with: CD55 (IP) [PMID 16189514]; LGALS3BP (IP) [PMID 16189514]; LTF (IP) [PMID 16189514]; ITGB2 (IP) [PMID 16189514]; TLR2 (IP) [PMID 16189514]